Hydroperoxide isomerase ALOXE3 (gene ALOXE3, UniProt Q9WV07, HMDBP13377); also called Epidermis-type lipoxygenase 3, Hydroperoxy dehydratase ALOXE3, Hydroperoxy icosatetraenoate dehydratase, Hydroperoxy icosatetraenoate isomerase, Epidermal LOX-3, e-LOX-3, eLOX-3

Organism: Mus musculus
EC: 4.2.1.152, 5.4.4.7
Specific function: Non-heme iron-containing lipoxygenase which is atypical in that it displays a prominent hydroperoxide isomerase activity and a reduced lipoxygenases activity (PubMed:17045234). The hydroperoxide isomerase activity catalyzes the isomerization of hydroperoxides, derived from arachidonic and linoleic acid by ALOX12B, into hepoxilin-type epoxyalcohols and ketones (PubMed:17045234). In presence of oxygen, oxygenates polyunsaturated fatty acids, including arachidonic acid, to produce fatty acid hydroperoxides. In the skin, acts downstream of ALOX12B on the linoleate moiety of esterified omega-hydroxyacyl-sphingosine (EOS) ceramides to produce an epoxy-ketone derivative, a crucial step in the conjugation of omega-hydroxyceramide to membrane proteins (By similarity). Therefore plays a crucial role in the synthesis of corneocytes lipid envelope and the establishment of the skin barrier to water loss (PubMed:22832496). In parallel, it may have a signaling function in barrier formation through the production of hepoxilins metabolites (By similarity). Plays also a role in adipocyte differentiation through hepoxilin A3 and hepoxilin B3 production which in turn activate PPARG (PubMed:20530198). Through the production of hepoxilins in the spinal cord, it may regulate inflammatory tactile allodynia (By similarity).
Domains: PLAT (PF01477), Lipoxygenase (PF00305)

Pathways:
hydroperoxy eicosatetraenoic acid biosynthesis; sphingolipid metabolism

Associated metabolites:
Eicosatetraenoic acid

Gene Ontology:
Biological process: establishment of skin barrier; hepoxilin biosynthetic process; sensory perception of pain; lipoxygenase pathway; peroxisome proliferator activated receptor signaling pathway; linoleic acid metabolic process; sphingolipid metabolic process; ceramide biosynthetic process; arachidonic acid metabolic process; fat cell differentiation
Cellular component: cytoplasm
Molecular function: iron ion binding; catalytic activity; oxidoreductase activity, acting on single donors with incorporation of molecular oxygen, incorporation of two atoms of oxygen; intramolecular transferase activity, transferring hydroxy groups; hydroperoxy icosatetraenoate isomerase activity; hydroperoxy icosatetraenoate dehydratase activity; hepoxilin A3 synthase activity

References:
PMID 19468303, PMID 10366447, PMID 17045234, PMID 20530198, PMID 22832496